Reaction class: O1c-O2b:*-C1a:P1b-P1b
KEGG reaction class RC03220 (atom-type changes at the reaction centre, the different atoms and the matched atoms)

Substrate-product pairs
  3-O-Phospho-alpha-D-Man-(1->2)-alpha-D-Man-(1->2)-[alpha-D-Man-(1->3)-alpha-D-Man-(1->3)-alpha-D-Man-(1->2)-alpha-D-Man-(1->2)]n-alpha-D-Man-(1->3)-alpha-D-Man-(1->3)-alpha-D-Man-(1->3)-alpha-D-GlcNAc-diphospho-ditrans,octacis-undecaprenol / 3-O-Methylphospho-alpha-D-Man-(1->2)-alpha-D-Man-(1->2)-[alpha-D-Man-(1->3)-alpha-D-Man-(1->3)-alpha-D-Man-(1->2)-alpha-D-Man-(1->2)]n-alpha-D-Man-(1->3)-alpha-D-Man-(1->3)-alpha-D-Man-(1->3)-alpha-D-GlcNAc-diphospho-ditrans,octacis-undecaprenol

Reactions
  S-Adenosyl-L-methionine + 3-O-Phospho-alpha-D-Man-(1->2)-alpha-D-Man-(1->2)-[alpha-D-Man-(1->3)-alpha-D-Man-(1->3)-alpha-D-Man-(1->2)-alpha-D-Man-(1->2)]n-alpha-D-Man-(1->3)-alpha-D-Man-(1->3)-alpha-D-Man-(1->3)-alpha-D-GlcNAc-diphospho-ditrans,octacis-undecaprenol <=> S-Adenosyl-L-homocysteine + 3-O-Methylphospho-alpha-D-Man-(1->2)-alpha-D-Man-(1->2)-[alpha-D-Man-(1->3)-alpha-D-Man-(1->3)-alpha-D-Man-(1->2)-alpha-D-Man-(1->2)]n-alpha-D-Man-(1->3)-alpha-D-Man-(1->3)-alpha-D-Man-(1->3)-alpha-D-GlcNAc-diphospho-ditrans,octacis-undecaprenol (R10658)

Orthologs
  O-antigen chain-terminating bifunctional methyltransferase/kinase [EC:2.1.1.- 2.1.1.294 2.7.1.181] (K18827)
